Nalbuphine Drug Metabolism Action Pathway (PW144949)

Organism: Homo sapiens
Category: Drug Action

Compounds and other labels in the diagram
Nalbuphine